SIG5 expression control in the light-signaling pathway regulating the expression of the chloroplast genes psbD and psbA for the photoreaction center II core proteins D1 and D2 in response to light intensity and quality
Expression of the Arabidopsis Sigma Factor SIG5 Is Photoreceptor and Photosynthesis Controlled. Marina Mellenthin, et al. Plants (Basel). 2014 Sep;3(3):359-391. PMC4844344, F12

SIG5 expression control in the light-signaling pathway regulating the expression of the chloroplast genes psbD and psbA for the photoreaction center II core proteins D1 and D2 in response to light intensity and quality. Light signals regulate SIG5 expression by photoreceptors in a HY5- and COP1-controlled manner via various promoter elements. SIG5 is post-translationally targeted to chloroplasts, where the sigma factor is involved in tuning expression of psbD and psbA. Photoreaction center expression is involved in the PSII repair cycle. Retrograde signals transmit information correlating with the photosystem II excitation status and damage, respectively, to the nucleus to adjust the intensity of SIG5 transcription.

Possible Homo sapiens genes, matched automatically to the figure's text: CRY1, CRY2, COP1
